Organism: Capra hircus
Source: miRTarBase
Content: experimentally tested microRNA to target interactions; genes are those of the organism named

Repressed targets with strong evidence (2):
- SF1 (splicing factor 1): Luciferase reporter assay, Western blotting, Immunoprecipitaion (IP), RNA-seq, qRT-PCR, ELISA; PMID 32075111
- TGFBR2 (transforming growth factor beta receptor 2): Luciferase reporter assay, Western blotting, Immunoprecipitaion (IP), RNA-seq, qRT-PCR, ELISA; PMID 32075111

microRNA: chi-miR-202-5p
